GYG1 (glycogenin 1)
Signalling relations curated in SPIKE. Organism: Homo sapiens.

- Interacts with: POM121 (IP) [PMID 16189514, 16713569]; GYG2 (IP) [PMID 16189514]; GYS1 (IP) [PMID 16189514, 17055998]